Targets of ADR1
Saccharomyces cerevisiae S288C, Saccharomyces Genome Database

Regulator gene: YDR216W, DNA-binding transcription factor ADR1

Activated targets (1):
- USV1 (YPL230W), Usv1p: Northern assay
